Data on one enzyme class from the literature (BRENDA) (part 3 of 6)
Reaction: (3R)-3-hydroxyacyl-CoA + poly[(R)-3-hydroxyalkanoate]n = CoA + poly[(R)-3-hydroxyalkanoate]n+1
Natural substrates and products in Aeromonas caviae: (3R)-3-hydroxyacyl-CoA + poly[(R)-3-hydroxyalkanoate]n -> CoA + poly[(R)-3-hydroxyalkanoate]n+1 [Chee 2012, Satoh 2022]
Substrates and products in Aeromonas caviae: structure-function relationship of PhaCs, and substrate specificity, overview [Chek 2019]; (3R)-3-hydroxybutyryl-CoA + poly[(R)-3-hydroxybutyrate]n -> CoA + poly[(R)-3-hydroxybutyrate]n+1 [Matsumoto 2005c, Chee 2012]; (3R)-3-hydroxybutyryl-CoA + poly[(R)-3-hydroxyvalerate] -> CoA + poly[(R)-3-hydroxybutyrate-co-3-hydroxyvalerate] [Matsumoto 2005c, Chee 2012]; (3R)-3-hydroxybutyryl-CoA + poly[(R)-3-hydroxyhexanoate] -> CoA + poly[(R)-3-hydroxybutyrate-co-3-hydroxyhexanoate] [Chee 2012]; (R,S)-2-hydroxybutyryl-CoA + glycolate-CoA -> CoA + poly[2-hydroxybutyrate (3HB)]-beta-poly[glycolate (GL)-ran-3HB] (polymerization of GL-CoA and 3HB-CoA) [Satoh 2022]; (R,S)-3-hydroxybutyryl-CoA + 3-hydroxypropionate -> poly(3-hydroxybutyrate-co-3-hydroxypropionate) + CoA [Satoh 2022]; (R,S)-3-hydroxybutyryl-CoA + 4-hydroxy-2-methylbutyrate -> poly(3-hydroxybutyrate-co-4-hydroxy-2-methylbutyrate) + CoA [Satoh 2022]; (R,S)-3-hydroxybutyryl-CoA + 5-hydroxyvalerate -> poly(3-hydroxybutyrate-co-5-hydroxyvalerate) + CoA [Satoh 2022]; (R,S)-3-hydroxypropionyl-CoA + 6-hydroxyhexanoate -> poly(3-hydroxybutyrate-co-6-hydroxyhexanoate) + CoA [Satoh 2022]; synthesis of 3HB-based binary copolymers containing 3HP, 4H2MB, 5HV, and 6HHx as secondary monomer units by recombinant chimeric enzyme PhaCAR in Escherichia coli. PhaCAR can efficiently incorporate 2HB and GL units into polymers. Using this enzyme, PHA block copolymers, P(2HB)-b-(3HB), P(GL-ran-3HB)-b-P(3HB), and P(GL-co-3HBco-3HHx)-b-P(3HB-co-3HHx) are synthesized. 2HB-containing ternary copolymer production is conducted using 3HB, 3HP, and LMC HAs in combination. The enzyme shows preference of PhaCAR for 3HB and 3HP monomers. Substrate specificity of chimeric enzyme PhaCAR, detailed overview [Satoh 2022]
Function in Aeromonas caviae: evolution (there is a total of four classes of PhaCs, where class I, III, and IV prefer to synthesize PHASCL containing 3-5 carbons in the monomer unit, while class II PhaC prefers to synthesize PHAMCL which contains 6-14 carbons in the monomer unit) [Chek 2019]; malfunction (mutation of residues T349, F362, S501, A505, F518, and L532 affects the positioning of the catalytic triad residues, while mutation of F416 affects the enzyme's dimerization) [Chek 2019]; structure comparisons and structure-function relationship of PhaCs, overview. Phe362 and Phe518 of PhaC from Aeromonas caviae (PhaCAc) are assisting the dimer formation and maintaining the integrity of the core beta-sheet, respectively. Ala510 of PhaCCn and its corresponding residues in other PhaCs are important in regulating the enzymes' substrate specificities [Chek 2019]; physiological function (PHA synthase (PhaC) is the key enzyme in the polymerization of polyhydroxyalkanoates (PHAs)) [Chek 2019]; physiological function (PhaCAR is a class I 2HA-incorporating PHA synthase. Class I PHA synthases can recognize unusual long-main-chain hydroxyalkanoates (LMC HAs, C4 or more in the main-chain) monomers, such as 4-hydroxybutyrate (4HB) and 5-hydroxyvalerate (5HV)) [Satoh 2022]
Localisation in Aeromonas caviae: intracellular [Chek 2019]
Variants in Aeromonas caviae: F362I/F518I (the double mutation of Phe362Ile and Phe518Ile of PhaCAc causes a 6% increment in the specific synthase activity and an 11% increment of PHA accumulation compared to wild-type synthase) [Chek 2019]; F518I (in broad-range class I PhaCAc, mutation of Phe518Ile increases the relative activity to 480% in the in vitro synthase activity assay, and 120% in the in vivo PHA accumulation) [Chek 2019]; mutation of Phe333 may directly impact the geometry of the catalytic Asp447 in the dimer. Since Phe333 and His448 are highly conserved in class I and II PhaC, it is highly possible that this architecture is shared among synthases from different classes [Chek 2019]; establishment of Escherichia coli as a microbial secretion platform for 3-hydroxybutyrate oligomer and its end-capped forms using chain transfer reaction-mediated polyhydroxyalkanoate synthases, overview [Miyahara 2019]; engineering of a chimeric polyhydroxyalkanoate (PHA) synthase PhaCAR is composed of N-terminal portion of Aeromonas caviae PHA synthase and C-terminal portion of Ralstonia eutropha (Cupriavidus necator) PHA synthase. PhaCAR has a unique and useful capacity to synthesize the block PHA copolymer poly(2-hydroxybutyrate-block-3-hydroxybutyrate) [P(2HB-beta-3HB)] in engineered Escherichia coli from exogenous 2HB and 3HB. Synergy of valine and threonine supplementation on poly(2-hydroxybutyrate-block-3-hydroxybutyrate) synthesis in engineered Escherichia coli expressing chimeric polyhydroxyalkanoate synthase, overview. Incorporate the amino acid-derived 2-hydroxyalkanoate (2HA) units using PhaCAR and the 2HA-CoA-supplying enzymes lactate dehydrogenase (LdhA) and CoA transferase (HadA). Cells harboring the genes for PhaCAR, LdhA, and HadA, as well as for the 3HB-CoA-supplying enzymes beta-ketothiolase and acetoacetyl-CoA reductase, are cultivated with supplementation of four hydrophobic amino acids, i.e. leucine, valine, isoleucine, and phenylalanine, in the medium. No hydrophobic amino acid-derived monomers are incorporated into the polymer, which is most likely because of the strict substrate specificity of PhaCAR, except for P(2HB-co-3HB) which is produced with Val supplementation. The copolymer is likely P(2HB-beta-3HB) based on proton nuclear magnetic resonance analysis. Dual supplementation with Thr and Val shows synergy on the 2HB fraction of the polymer. Valine supplementation promotes the 2HB synthesis likely by inhibiting the metabolism of 2-oxobutyrate into Ile and/or activating Thr dehydratase. PhaCAR spontaneously synthesizes poly(2HB-block-3-hydroxybutyrate) [P(2HB-beta-3HB)] from the mixture of 2HB and 3HB supplemented in the medium. Poly(2-hydroxybutyrate-block-3-hydroxybutyrate) [P(2HA-beta-3HB)] biosynthesis pathways from threonine in engineered Escherichia coli and proposed role of valine, overview [Sudo 2020]
Variants in Aeromonas caviae: D171G (the mutation leads to an 8-10fold increase in polyhydroxyalkanoate content in the T1 transgenic Arabidopsis thaliana, compared to plants harboring the wild type enzyme gene) [Matsumoto 2005c]; N149S (the mutation leads to an 8-10fold increase in polyhydroxyalkanoate content in the T1 transgenic Arabidopsis thaliana, compared to plants harboring the wild type enzyme gene) [Matsumoto 2005c]; sequence-regulating polyhydroxyalkanoate synthase PhaCAR is a chimeric enzyme comprising PhaCs from Aeromonas caviae and Ralstonia eutropha (Cupriavidus necator). Generation and evaluation of an versatile aliphatic polyester biosynthesis system for producing random and block copolymers composed of 2-, 3-, 4-, 5-, and 6-hydroxyalkanoates using the sequence-regulating polyhydroxyalkanoate synthase PhaCAR, overview [Satoh 2022]
Subunits in Aeromonas caviae: dimer [Chek 2019]; Phe362 and Phe518 of PhaC from Aeromonas caviae (PhaCAc) are assisting the dimer formation and maintaining the integrity of the core beta-sheet, respectively. Structure analysis and comparison. Monomer-dimer equilibration of PhaC [Chek 2019]
Temperature optimum in Aeromonas caviae: 30 °C (in vivo assay at) [Miyahara 2019]
Cloning in Aeromonas caviae: the wild-type and mutated PHA synthase genes from Aeromonas caviae are introduced into Arabidopsis thaliana together with the NADPH-dependentacetoacetyl-CoA reductase gene from Ralstonia eutropha. Expression of the highly active mutated PHA synthase genes, N149S and D171G, leads to an 8-10fold increase in PHA content in the T1 transgenic Arabidopsis, compared to plants harboring the wild-type PHA synthase gene. In homozygous T2 progenies, PHA content is further increased up to 6.1 mg/g cell dry weight. GC/MS analysis of the purified PHA from the transformants revealed that these PHAs are poly(3-hydroxybutyrate-co-3-hydroxyvalerate) copolymers consisting of 0.2-0.8 mol% 3-hydroxyvalerate [Matsumoto 2005a]; gene phaC [Chek 2019]; gene phaC, recombinant expression in Escherichia coli strain BW25113 and in its mutant variant BW25113 DELTAadhE, a alcohol dehydrogenase-deficient mutant strain. The heterologous expression of Aeromonas caviae Pha synthase leads to a high secretory production of 3-hydroxybutyrate and a large amount of 3-hydroxybutyrate oligomers in relation to 3-hydroxybutyrate monomers in the wild-type and mutant BW25113 strains. 3HBOs are secreted by the recombinant BW25113 and BW25113 DELTAadhE strains [Miyahara 2019]; gene phaC, recombinant expression of the chimeric mutant enzyme PhaCAR in Escherichia coli [Sudo 2020]; co-expressed with the NADPH-dependent acetoacetyl-CoA reductase gene from Ralstonia eutropha in Arabidopsis thaliana [Matsumoto 2005c]; expressed in Burkholderia sp. USM (JCM15050) [Chee 2012]
Application in Aeromonas caviae: synthesis (biodegradable bio-based polyhydroxyalkanoate (PHA) is gaining much attention as a promising biomaterial that can replace some conventional petroleum-based plastics especially the single use plastics) [Chek 2019]
Substrates and products in Pseudomonas sp. 61-3: structure-function relationship of PhaCs, and substrate specificity, overview [Chek 2019]; (3R)-3-hydroxybutyryl-CoA + poly[(R)-3-hydroxyalkanoate] -> CoA + poly[(R)-3-hydroxybutyrate-co-3-hydroxyalkanoate] [Matsumoto 2006]; (3R)-3-hydroxybutyryl-CoA + poly[(R)-3-hydroxybutyrate]n -> CoA + poly[(R)-3-hydroxybutyrate]n+1 [Matsumoto 2006]
Function in Pseudomonas sp. 61-3: evolution (there is a total of four classes of PhaCs, where class I, III, and IV prefer to synthesize PHA-SCL containing 3-5 carbons in the monomer unit, while class II PhaC prefers to synthesize PHA-MCL which contains 6-14 carbons in the monomer unit) [Chek 2019]; malfunction (mutation of residues S325, F338, S477, Q481, Y494, and Q508 affects the positioning of the catalytic triad residues, while mutation of F392 affects the enzyme's dimerization) [Chek 2019]; in the class II PhaC1 from Pseudomonas sp. 61-3 (PhaC1Ps), Ser325 stabilizes the catalytic cysteine through hydrogen bonding. Another residue, Gln508 of PhaC1Ps is located in a conserved hydrophobic pocket which is next to the catalytic Asp and His. Ala510 of PhaCCn and its corresponding residues in other PhaCs are important in regulating the enzymes' substrate specificities [Chek 2019]; physiological function (PHA synthase (PhaC) is the key enzyme in the polymerization of polyhydroxyalkanoates (PHAs). Structure comparisons and structure-function relationship of PhaCs, overview) [Chek 2019]
Variants in Pseudomonas sp. 61-3: the double mutations of Ser325X and Gln481X show further increments in the production of P(3HB), up by 340 to 400fold higher than the wild-type. Mutation of Phe333 may directly impact the geometry of the catalytic Asp447 in the dimer. Since Phe333 and His448 are highly conserved in class I and II PhaC, it is highly possible that this architecture is shared among synthases from different classes [Chek 2019]; Q481K (in class II PhaC1Ps, the mutations Gln481Met/Lys/Arg allow the incorporation of non-native substrates, such as smaller 3-hydroxybutyrate fractions into the copolymer) [Chek 2019]; Q481M (in class II PhaC1Ps, the mutations Gln481Met/Lys/Arg allow the incorporation of non-native substrates, such as smaller 3-hydroxybutyrate fractions into the copolymer) [Chek 2019]; Q481R (in class II PhaC1Ps, the mutations Gln481Met/Lys/Arg allow the incorporation of non-native substrates, such as smaller 3-hydroxybutyrate fractions into the copolymer) [Chek 2019]; S325C (the mutation causes a significant increase in the incorporation of short-chain-length (SCL) in the PHA synthesized) [Chek 2019]; S325T (the mutation causes a significant increase in the incorporation of short-chain-length (SCL) in the PHA synthesized) [Chek 2019]; S325T/Q481K (the mutat shows significantly increased incorporation of short-chain-length (SCL) substrates in the polymer synthesized by class II PhaCs) [Chek 2019]; S477G (the mutant of PhaC1Ps shows enhancement in the in vitro activity with both short-chain-length (SCL) and medium-chain-length (MCL) substrates) [Chek 2019]; E130D/S477R (the double mutant exhibits synergistic effects on both an increase in polyhydroxyalkanoate production (from 9 wt % to 27 wt %) and an alteration of substrate specificity) [Matsumoto 2006]; S325C/S477R (the double mutant exhibits synergistic effects on both an increase in polyhydroxyalkanoate production (from 9 wt % to 21 wt %) and an alteration of substrate specificity) [Matsumoto 2006]; S325T/S477R (the double mutant exhibits synergistic effects on both an increase in polyhydroxyalkanoate production (from 9 wt % to 17 wt %) and an alteration of substrate specificity) [Matsumoto 2006]; S477A (the mutation results in a shift in substrate specificity to smaller monomer units) [Matsumoto 2006]; S477F (the mutation results in a shift in substrate specificity to smaller monomer units) [Matsumoto 2006]; S477G (the mutation greatly enhances activity toward all different sizes of substrates with carbon numbers ranging from 4 to 12) [Matsumoto 2006]
Variants in Pseudomonas sp. 61-3: S477H (the mutation results in a shift in substrate specificity to smaller monomer units) [Matsumoto 2006]; S477R (the mutation contributes to a shift in substrate specificity to smaller monomers containing a 3-hydroxybutyrate unit rather than to an enhancement in catalytic activity) [Matsumoto 2006]; S477R (the mutation results in a shift in substrate specificity to smaller monomer units) [Matsumoto 2006]; S477R/Q481K (the double mutant exhibits synergistic effects on both a decrease in polyhydroxyalkanoate production (from 9 wt % to 1 wt %) and an alteration of substrate specificity) [Matsumoto 2006]; S477R/Q481M (the double mutant exhibits synergistic effects on both a decrease in polyhydroxyalkanoate production (from 9 wt % to 6 wt %) and an alteration of substrate specificity) [Matsumoto 2006]; S477R/Q481R (the double mutant exhibits synergistic effects on both a decrease in polyhydroxyalkanoate production (from 9 wt % to 0.2 wt %) and an alteration of substrate specificity) [Matsumoto 2006]; S477Y (the mutation results in a shift in substrate specificity to smaller monomer units) [Matsumoto 2006]
Subunits in Pseudomonas sp. 61-3: dimer [Chek 2019]; structure analysis and comparison. Monomer-dimer equilibration of PhaC [Chek 2019]
Cloning in Pseudomonas sp. 61-3: gene phaC1 [Chek 2019]; expressed in Escherichia coli JM109 cells [Matsumoto 2006]
Application in Pseudomonas sp. 61-3: synthesis (biodegradable bio-based polyhydroxyalkanoate (PHA) is gaining much attention as a promising biomaterial that could replace some conventional petroleum-based plastics especially the single use plastics. Class II PhaC1 from Pseudomonas sp. 61-3 (PhaC1Ps) is useful in terms of its broad substrate specificity, and engineering of PhaC1Ps successfully increases its short-chain-length (SCL) incorporation into PHA) [Chek 2019]
Natural substrates and products in Pseudomonas aeruginosa: 3-hydroxyacyl-CoA + [(R)-3-hydroxyacyl]n -> [(R)-3-hydroxyacyl]n+1 + CoA [Yang 2011]; Class II PhaC synthesize mcl-PHAs based on the alkane (C6 to C14) precursors [Mezzolla 2018]; (3R)-3-hydroxyacyl-CoA + poly[(R)-3-hydroxyalkanoate]n -> CoA + poly[(R)-3-hydroxyalkanoate]n+1 [Qi 1997]
Substrates and products in Pseudomonas aeruginosa: analysis of enzyme substrate chain length specificity, overview. Enzyme PhaC2P-5 incorporates both 3-hydroxyalkanoate monomers and medium-chain-length 3-hydroxyalkanoates into polyhydoxyalkanoate (PHA) [Woo 2016]; analysis of enzyme substrate chain length specificity, overview. PhaC1P-5 prefers only medium chain-length 3-hydroxyalkanoates for polymerization [Woo 2016]
Function in Pseudomonas aeruginosa: evolution (PhaC synthases are grouped into four classes based on substrate specificity, and the preference in forming short-chain-length (scl) or medium-chain-length (mcl) polymers: Class I, Class III and Class IV produce principally scl-PHAs, while Class II PhaC synthesize mcl-PHAs. Class II PhaC synthases are widely distributed in bacteria. Class II PhaCPhaC enzymes differ from PhaCCn, as prototype of Class I PHA synthases, by about 28 amino acids, reaching the C-terminal (1-559) with a sequence shorter by about 30 amino acids. The catalytic triad has been renumbered as Cys296, Asp452, His453 and His480 in Pseudomonas spp., prototype for Class II PHA synthases. Tyr412 in PhaCCs, and Tyr446 in the 6-helix in PhaCCn, are residues conserved in Class I, III and IV PHA synthases, while Phe occupies this position in Class II synthases) [Mezzolla 2018]; the region Leu402-Asn415 forming the alpha4-helix in PhaCCn-CAT is conserved among Class I and II PHA synthases, whereas the corresponding segment, Leu369-Lys382 of PhaCCs-CAT, displays a disordered structure. Catalytic mechanism, overview [Mezzolla 2018]; physiological function (Class II PhaC synthesize mcl-PHAs based on the alkane (C6 to C14) precursors, Class II PhaC enzymes synthesize mcl-polymers depending on 3-hydroxyhexanoate (3HH), 3-hydroxyheptanoate (3HHp), 3-hydroxyoctanoate (3HO), 3-hydroxydecanoate (3HD), 3-hydroxyundecanoate (3HUD), 3-hydroxydodecanoate (3HDD) (C6 to C12), and availability of the corresponding CoA thioester substrates, originating from three different metabolic pathways. In Pseudomonas spp., there are two PhaCPhaC genes, of which PhaC1 is the active enzyme under physiological conditions) [Mezzolla 2018]
Source tissue in Pseudomonas aeruginosa: culture condition:decanoate-grown cell [Qi 1997]
Variants in Pseudomonas aeruginosa: E130D/Q481K (site-directed mutagenesis, the mutation leads to production of high molecular weights of P(3HB-co-LA)) [Yang 2011]; E130D/S325T/Q481K (site-directed mutagenesis, the mutation leads to production of high molecular weights of P(3HB-co-LA)) [Yang 2011]; E130D/S325T/S477G/Q481K (site-directed mutagenesis, the mutation leads to production of high molecular weights of P(3HB-co-LA)) [Yang 2011]; E130D/S325T/S477G/Q481K (site-directed mutagenesis, the type II PHA synthase 1 is engineered to accept short-chain-length hydroxyacyl-CoAs including lactyl-CoA and 3-hydroxybutyryl-CoA as substrates and support the synthesis of P(3HB-co-LA) by site-directed mutagenesis of four sites, i.e. E130, S325, S477, and Q481) [Yang 2011]; E130D/S477F/Q481K (site-directed mutagenesis, the mutation leads to production of high molecular weights of P(3HB-co-LA)) [Yang 2011]; Q482K (site-directed mutagenesis, the mutant is very effective in synthesizing copolymers with a higher 3-hydroxyalkanoate fraction compared to wild-type) [Woo 2016]; S326T (site-directed mutagenesis, the mutant is very effective in synthesizing copolymers with a higher 3-hydroxyalkanoate fraction compared to wild-type) [Woo 2016]; S326T/Q482K (site-directed mutagenesis, the double mutant grown on nonanoic acid in Pseudomonas putida strain GPp104 or grown on valeric acid in Ralstonia eutropha strain PHB-4 shows a 2.5fold higher copolymer content with 3.8fold increased 3-hydroxyalkanoate fraction compared to wild-type) [Woo 2016]
Subunits in Pseudomonas aeruginosa: Classes I and II PHA synthases are formed by a single protein (PhaC), of about 60 kDa [Mezzolla 2018]
Cloning in Pseudomonas aeruginosa: gene phaC1Ps6-19 phylogenetic analysis, expression of phaC1Ps6-19 mutants in Escherichia coli strain XL-1 Blue [Yang 2011]; recombinant expression of PhaC1P-5 in Pseudomonas putida strain Gp104 [Woo 2016]; recombinant expression of PhaC2P-5 in Pseudomonas putida strain Gp104 or in Ralstonia eutropha strain PHB-4 [Woo 2016]; isoform PhaC2 is expressed in Escherichia coli LS1298 cells [Qi 1997]
Application in Pseudomonas aeruginosa: synthesis (the enzyme mutant S326T/Q482K might be useful for production of distinct polyhydroxyalkanoate copolymers with improved material properties) [Woo 2016]
Substrates and products in Caulobacter vibrioides: (R)-3-hydroxybutyryl-CoA + [(R)-3-hydroxybutanoate]n -> [(R)-3-hydroxybutanoate](n+1) + CoA (product: rate of elongation is much faster than the rate of initiation. The protein is uniformly loaded by a a single CoA/PhaC. Priming with the artificial primer sTCoA, i.e. a trimer of (R)-3-hydroxybutyryl-CoA in which the terminal OH group is replaced with a 3H, increases the uniformity of elongation, allowing distinct polymerization species to be observed. In the absence of (R)-3-hydroxybutyryl-CoA, a dimer of (R)-3-hydroxybutyryl-CoA is formed with a rate constant of 0.017 per s. The dimer forms via attack of CoA on the oxoester of the trimer of (R)-3-hydroxybutyryl-CoA-enzyme chain, leaving the synthase attached to a single (R)-3-hydroxybutyryl unit) [Buckley 2015]; (R)-3-hydroxybutanoyl-CoA + [(R)-3-hydroxybutanoate]n -> [(R)-3-hydroxybutanoate](n+1) + CoA (substrate HBCoA) [Jia 2016]; (R)-3-hydroxycapryl-CoA + [(R)-3-hydroxybutanoate]n -> ? + CoA (substrate HCCoA) [Jia 2016]; (R)-3-hydroxyvaleryl-CoA + [(R)-3-hydroxybutanoate]n -> ? + CoA (substrate HVCoA) [Jia 2016]; 3-(R)-hydroxhex-5-enoyl-CoA + [(R)-3-hydroxybutanoate]n -> ? + CoA (substrate HHxeCoA, low activity) [Jia 2016]; 3-(R)-hydroxyhex5-ynoyl-CoA + [(R)-3-hydroxybutanoate]n -> ? + CoA (substrate HHxyCoA, low activity) [Jia 2016]; 3-(S)-hydroxy-4-azidobutyryl-CoA + [(R)-3-hydroxybutanoate]n -> ? + CoA (substrate HABCoA, low activity) [Jia 2016]; synthesis of a series of 3-(R)-hydroxyacyl CoA (HACoA) analogues as enzyme substrates, substrate specificity compared to class III PHA synthase, overview. PhaCCc displays 2.5fold lower activity with HABCoA than with HHxyCoA [Jia 2016]
Activators (+) in Caulobacter vibrioides: no significant activation of enzyme PhaCCc by bovine serum albumin, molecular activation mechanism, overview [Jia 2016]
Inhibitors (-) in Caulobacter vibrioides: no inhibition by bovine serum albumin [Jia 2016]
KM in Caulobacter vibrioides: Michaelis-Menten kinetics. Caulobacter crescentus class I PHA synthase uniquely lacks of a lag phase in its polymerization kinetics [Jia 2016]; 0.29 mM for (R)-3-hydroxybutanoyl-CoA (recombinant enzyme, pH 7.8, 30°C) [Jia 2016]; 1.54 mM for 3-(R)-hydroxyhex5-ynoyl-CoA (recombinant enzyme, pH 7.8, 30°C) [Jia 2016]; 2.07 mM for (R)-3-hydroxyvaleryl-CoA (recombinant enzyme, pH 7.8, 30°C) [Jia 2016]; 3.22 mM for 3-(R)-hydroxhex-5-enoyl-CoA (recombinant enzyme, pH 7.8, 30°C) [Jia 2016]; 9.46 mM for 3-(S)-hydroxy-4-azidobutyryl-CoA (recombinant enzyme, pH 7.8, 30°C) [Jia 2016]
kcat in Caulobacter vibrioides: 0.06 s-1 for 3-(R)-hydroxhex-5-enoyl-CoA (recombinant enzyme, pH 7.8, 30°C) [Jia 2016]; 0.13 s-1 for 3-(R)-hydroxyhex5-ynoyl-CoA (recombinant enzyme, pH 7.8, 30°C) [Jia 2016]; 0.19 s-1 for 3-(S)-hydroxy-4-azidobutyryl-CoA (recombinant enzyme, pH 7.8, 30°C) [Jia 2016]; 14.4 s-1 for (R)-3-hydroxyvaleryl-CoA (recombinant enzyme, pH 7.8, 30°C) [Jia 2016]; 75 s-1 for (R)-3-hydroxybutanoyl-CoA (recombinant enzyme, pH 7.8, 30°C) [Jia 2016]
kcat/KM in Caulobacter vibrioides: 0.019 mM-1 s-1 for 3-(R)-hydroxhex-5-enoyl-CoA (recombinant enzyme, pH 7.8, 30°C) [Jia 2016]; 0.02 mM-1 s-1 for 3-(S)-hydroxy-4-azidobutyryl-CoA (recombinant enzyme, pH 7.8, 30°C) [Jia 2016]; 0.084 mM-1 s-1 for 3-(R)-hydroxyhex5-ynoyl-CoA (recombinant enzyme, pH 7.8, 30°C) [Jia 2016]; 6.96 mM-1 s-1 for (R)-3-hydroxyvaleryl-CoA (recombinant enzyme, pH 7.8, 30°C) [Jia 2016]; 258.6 mM-1 s-1 for (R)-3-hydroxybutanoyl-CoA (recombinant enzyme, pH 7.8, 30°C) [Jia 2016]
Function in Caulobacter vibrioides: physiological function (different PHA synthases display distinct preference with regard to the length of the alkyl side chains, they can withstand moderate side chain modifications such as terminal unsaturated bonds and the azide group) [Jia 2016]
pH optimum in Caulobacter vibrioides: 7.8 (assay at) [Jia 2016]
Temperature optimum in Caulobacter vibrioides: 30 °C (assay at) [Jia 2016]
Cloning in Caulobacter vibrioides: enzyme PhaCCc, recombinant expression [Jia 2016]
Purification in Caulobacter vibrioides: recombinant enzyme PhaCCc [Jia 2016]
Natural substrates and products in Pseudomonas putida: 3-hydroxyacyl-CoA + [(R)-3-hydroxyacyl]n -> [(R)-3-hydroxyacyl]n+1 + CoA [Yang 2011, Sato 2010]; Class II PhaC synthesize mcl-PHAs based on the alkane (C6 to C14) precursors [Mezzolla 2018]
Function in Pseudomonas putida: evolution (PhaC synthases are grouped into four classes based on substrate specificity, and the preference in forming short-chain-length (scl) or medium-chain-length (mcl) polymers: Class I, Class III and Class IV produce principally scl-PHAs, while Class II PhaC synthesize mcl-PHAs. Class II PhaC synthases are widely distributed in bacteria. Class II PhaCPhaC enzymes differ from PhaCCn, as prototype of Class I PHA synthases, by about 28 amino acids, reaching the C-terminal (1-559) with a sequence shorter by about 30 amino acids. The catalytic triad has been renumbered as Cys296, Asp452, His453 and His480 in Pseudomonas spp., prototype for Class II PHA synthases. Tyr412 in PhaCCs, and Tyr446 in the 6-helix in PhaCCn, are residues conserved in Class I, III and IV PHA synthases, while Phe occupies this position in Class II synthases) [Mezzolla 2018]; the region Leu402-Asn415 forming the alpha4-helix in PhaCCn-CAT is conserved among Class I and II PHA synthases, whereas the corresponding segment, Leu369-Lys382 of PhaCCs-CAT, displays a disordered structure. Catalytic mechanism, overview [Mezzolla 2018]; physiological function (Class II PhaC synthesize mcl-PHAs based on the alkane (C6 to C14) precursors, Class II PhaC enzymes synthesize mcl-polymers depending on 3-hydroxyhexanoate (3HH), 3-hydroxyheptanoate (3HHp), 3-hydroxyoctanoate (3HO), 3-hydroxydecanoate (3HD), 3-hydroxyundecanoate (3HUD), 3-hydroxydodecanoate (3HDD) (C6 to C12), and availability of the corresponding CoA thioester substrates, originating from three different metabolic pathways. In Pseudomonas spp., there are two PhaCPhaC genes, of which PhaC1 is the active enzyme under physiological conditions) [Mezzolla 2018]
Variants in Pseudomonas putida: E130D/Q481K (site-directed mutagenesis, the mutation leads to production of high molecular weights of P(3HB-co-LA)) [Yang 2011]; E130D/S325T/Q481K (site-directed mutagenesis, the mutation leads to production of high molecular weights of P(3HB-co-LA)) [Yang 2011]; E130D/S325T/S477G/Q481K (site-directed mutagenesis, the mutation leads to production of high molecular weights of P(3HB-co-LA)) [Yang 2011]; E130D/S325T/S477G/Q481K (site-directed mutagenesis, the type II PHA synthase 1 is engineered to accept short-chain-length hydroxyacyl-CoAs including lactyl-CoA and 3-hydroxybutyryl-CoA as substrates and support the synthesis of P(3HB-co-LA) by site-directed mutagenesis of four sites, i.e. E130, S325, S477, and Q481) [Yang 2011]; E130D/S477F/Q481K (site-directed mutagenesis, the mutation leads to production of high molecular weights of P(3HB-co-LA)) [Yang 2011]; the enzyme is used for in vitro synthesis of polyhydroxyalkanoates on a hydrophobic support, i.e. highly oriented pyrolytic graphite. Using PhaC1Pp and 3-hydroxyoctanoyl-CoA at room temperature, a poly(3-hydroxyoctanoate) [P(3HO)] film is formed on the hydrophobic support with a thickness of a few nanometers, as revealed by atomic force microscopy [Sato 2010]; A547V (mutation increases polyhydroxyalkanoate yields) [Chen 2014]; L484V (mutation remarkably enhances the monomer ratio of (R)-3-hydroxybutyrate in a polyhydroxyalkanoate accumulation experiment. Val is the most favorable amino acid for incorporating (R)-3-hydroxybutyrate unit synthesis) [Chen 2014]; Q481M (mutation increases polyhydroxyalkanoate yields and enhances the (R)-3-hydroxyhexanoate monomer composition in the polyhydroxyalkanoate accumulation) [Chen 2014]; S482G (mutation increases polyhydroxyalkanoate yields and enhances the (R)-3-hydroxyhexanoate monomer composition in the polyhydroxyalkanoate accumulation) [Chen 2014]
Subunits in Pseudomonas putida: Classes I and II PHA synthases are formed by a single protein (PhaC), of about 60 kDa [Mezzolla 2018]
Cloning in Pseudomonas putida: gene phaC1Ps6-19 phylogenetic analysis, expression of phaC1Ps6-19 mutants in Escherichia coli strain XL-1 Blue [Yang 2011]; recombinant expression of His-tagged PhaC1Pp in Escherichia coli strain BL21(DE3), subcloning in Escherichia coli strain DH5alpha [Sato 2010]; expression in Pseudomonas putida GPp104 PHA mutant [Chen 2014]
Purification in Pseudomonas putida: recombinant His-tagged PhaC1Pp from Escherichia coli strain BL21(DE3) by nickel affinity chromatography [Sato 2010]
Application in Pseudomonas putida: synthesis (expansion of the substrate specificity and enhancment of biosynthesis of polyhydroxyalkanoate by site-specific mutagenesis. Mutated PhaC1s are coexpressed with beta-ketothiolase and acetoacetyl-CoA reductase to supply sufficient short-chain length (R)-3-hydroxyacyl-CoA as a substrate. Mutation L484V remarkably enhances the monomer ratio of (R)-3-hydroxybutyrate in a polyhydroxyalkanoate accumulation experiment. Val is the most favorable amino acid for incorporating (R)-3-hydroxybutyrate unit synthesis. A single mutation at Q481M, S482G and A547V obviously increases polyhydroxyalkanoate yields. Q481M and S482G enhance the (R)-3-hydroxyhexanoate monomer composition in the polyhydroxyalkanoate accumulation) [Chen 2014]

Enzyme: EC 2.3.1.304: poly[(R)-3-hydroxyalkanoate] polymerase.
Protein in Aeromonas caviae: studied in [Matsumoto 2005a, Chek 2019, Matsumoto 2005c, Chee 2012]; phaC (O32471) [Miyahara 2019, Sudo 2020, Satoh 2022]
Names used in Aeromonas caviae: broad-range class I PhaCAc [Chek 2019]; Class I PhaC [Chek 2019]; intracellular polyhydroxyalkanoate synthase (UniProt) [Chek 2019]; PHA synthase [Chek 2019, Miyahara 2019, Sudo 2020, Matsumoto 2005c, Chee 2012]; PhaC [Chek 2019, Sudo 2020, Matsumoto 2005c, Chee 2012]; PhaCAc [Chek 2019, Sudo 2020]; polyhydroxyalkanoate synthase [Miyahara 2019, Sudo 2020, Matsumoto 2005c, Chee 2012]; class I 2HA-incorporating PHA synthase [Satoh 2022]; PhaCAR [Satoh 2022]; sequence-regulating polyhydroxyalkanoate synthase PhaCAR [Satoh 2022]
Protein in Pseudomonas sp. 61-3: phaC1 (Q9Z3Y1) [Chek 2019]; studied in [Matsumoto 2006]
Names used in Pseudomonas sp. 61-3: class II PhaC1 [Chek 2019]; PHA synthase [Chek 2019]; PHA synthase 1 [Chek 2019, Matsumoto 2006]; PhaC [Chek 2019]; PhaC1 [Chek 2019]; PhaC1Ps [Chek 2019]; polyhydroxyalkanoate synthase 1 [Matsumoto 2006]
Protein in Pseudomonas aeruginosa: KCTC 1637, gene phaC1Ps6-19 [Yang 2011]; H6VX88, H6VX89 [Woo 2016]; phaC1 (Q51513) (gene PhaC1) [Mezzolla 2018]; studied in [Qi 1997]
Names used in Pseudomonas aeruginosa: type II PHA synthase [Yang 2011]; type II PhaC1 [Yang 2011]; type II Pseudomonas PHA synthase 1 [Yang 2011]; PhaC1 [Woo 2016]; PhaC1P-5 [Woo 2016]; PhaC2 [Woo 2016, Qi 1997]; PhaC2P-5 [Woo 2016]; polyhydroxyalkanoate synthase [Woo 2016]; Class II PHA polymerizing enzyme [Mezzolla 2018]; class II PHA synthase [Mezzolla 2018]; Class II PhaC [Mezzolla 2018]; PhaC type II [Mezzolla 2018]; PHA synthase [Qi 1997]
Protein in Caulobacter vibrioides: studied in [Buckley 2015]; A0A290N3S7 [Jia 2016]
Names used in Caulobacter vibrioides: PhaC [Buckley 2015, Jia 2016]; class I PHA synthase [Jia 2016]; class I polyhydroxyalkanoate synthase [Jia 2016]; Class I synthase [Jia 2016]; PHA synthase [Jia 2016]; PhaCCc [Jia 2016]
Protein in Pseudomonas putida: ATCC 47054, gene phaC1Ps6-19 [Yang 2011]; studied in [Sato 2010, Chen 2014]; A0A1Y5KN65 (PhaC1 or gene phbC_1) [Mezzolla 2018]
Names used in Pseudomonas putida: type II PHA synthase [Yang 2011]; type II PhaC1 [Yang 2011]; type II Pseudomonas PHA synthase 1 [Yang 2011]; class II PHA synthase [Sato 2010, Mezzolla 2018]; PhaC1Pp [Sato 2010]; PhaC1 [Chen 2014]; Class II PHA polymerizing enzyme [Mezzolla 2018]; Class II PhaC [Mezzolla 2018]; PhaC type II [Mezzolla 2018]; PhaC-II [Mezzolla 2018]

References:
[Matsumoto 2005a] Matsumoto, K.; Nagao, R.; Murata, T.; Arai, Y.; Kichise, T.; Nakashita, H.; Taguchi, S.; Shimada, H.; Doi, Y. Enhancement of poly(3-hydroxybutyrate-co-3-hydroxyvalerate) production in the transgenic Arabidopsis thaliana by the in vitro evolved highly active mutants of polyhydroxyalkanoate (PHA) synthase from Aeromonas caviae (2005), Biomacromolecules, 6, 2126-2130.
[Yang 2011] Yang, T.H.; Jung, Y.K.; Kang, H.O.; Kim, T.W.; Park, S.J.; Lee, S.Y. Tailor-made type II Pseudomonas PHA synthases and their use for the biosynthesis of polylactic acid and its copolymer in recombinant Escherichia coli (2011), Appl. Microbiol. Biotechnol., 90, 603-614.
[Sato 2010] Sato, S.; Minato, M.; Kikkawa, Y.; Abe, H.; Tsuge, T. In vitro synthesis of polyhydroxyalkanoate catalyzed by class II and III PHA synthases: A useful technique for surface coatings of a hydrophobic support with PHA (2010), J. Chem. Technol. Biotechnol., 85, 779-782.
[Buckley 2015] Buckley, R.M.; Stubbe, J. Chemistry with an artificial primer of polyhydroxybutyrate synthase suggests a mechanism for chain termination (2015), Biochemistry, 54, 2117-2125.
[Chen 2014] Chen, Y.J.; Tsai, P.C.; Hsu, C.H.; Lee, C.Y. Critical residues of class II PHA synthase for expanding the substrate specificity and enhancing the biosynthesis of polyhydroxyalkanoate (2014), Enzyme Microb. Technol., 56, 60-66.
[Chek 2019] Chek, M.F.; Hiroe, A.; Hakoshima, T.; Sudesh, K.; Taguchi, S. PHA synthase (PhaC) interpreting the functions of bioplastic-producing enzyme from a structural perspective (2019), Appl. Microbiol. Biotechnol., 103, 1131-1141 .
[Jia 2016] Jia, K.; Cao, R.; Hua, D.H.; Li, P. Study of class I and class III polyhydroxyalkanoate (PHA) synthases with substrates containing a modified side chain (2016), Biomacromolecules, 17, 1477-1485 .
[Miyahara 2019] Miyahara, Y.; Hiroe, A.; Tsuge, T.; Taguchi, S. Microbial secretion platform for 3-hydroxybutyrate oligomer and its end-capped forms using chain transfer reaction-mediated polyhydroxyalkanoate synthases (2019), Biotechnol. J., 14, e1900201 .
[Sudo 2020] Sudo, M.; Hori, C.; Ooi, T.; Mizuno, S.; Tsuge, T.; Matsumoto, K. Synergy of valine and threonine supplementation on poly(2-hydroxybutyrate-block-3-hydroxybutyrate) synthesis in engineered Escherichia coli expressing chimeric polyhydroxyalkanoate synthase (2020), J. Biosci. Bioeng., 129, 302-306 .
[Woo 2016] Woo, S.; Lee, S.; Rhee, Y. Substrate chain-length specificities of polyhydroxyalkanoate synthases PhaC1 and PhaC2 from Pseudomonas aeruginosa P-5 (2016), Korean J. Microbiol., 52, 455-462 .
[Mezzolla 2018] Mezzolla, V.; D'Urso, O.; Poltronieri, P. Role of PhaC type I and type II enzymes during PHA biosynthesis (2018), Polymers (Basel), 10, 910 .
[Matsumoto 2005c] Matsumoto, K.; Nagao, R.; Murata, T.; Arai, Y.; Kichise, T.; Nakashita, H.; Taguchi, S.; Shimada, H.; Doi, Y. Enhancement of poly(3-hydroxybutyrate-co-3-hydroxyvalerate) production in the transgenic Arabidopsis thaliana by the in vitro evolved highly active mutants of polyhydroxyalkanoate (PHA) synthase from Aeromonas caviae (2005), Biomacromolecules, 6, 2126-2130 .
[Matsumoto 2006] Matsumoto, K.; Aoki, E.; Takase, K.; Doi, Y.; Taguchi, S. In vivo and in vitro characterization of Ser477X mutations in polyhydroxyalkanoate (PHA) synthase 1 from Pseudomonas sp. 61-3 effects of beneficial mutations on enzymatic activity, substrate specificity, and molecular weight of PHA (2006), Biomacromolecules, 7, 2436-2442 .
[Qi 1997] Qi, Q.; Rehm, B.H.; Steinbuechel, A. Synthesis of poly(3-hydroxyalkanoates) in Escherichia coli expressing the PHA synthase gene phaC2 from Pseudomonas aeruginosa comparison of PhaC1 and PhaC2 (1997), FEMS Microbiol. Lett., 157, 155-162 .
[Chee 2012] Chee, J.Y.; Lau, N.S.; Samian, M.R.; Tsuge, T.; Sudesh, K. Expression of Aeromonas caviae polyhydroxyalkanoate synthase gene in Burkholderia sp. USM (JCM15050) enables the biosynthesis of SCL-MCL PHA from palm oil products (2012), J. Appl. Microbiol., 112, 45-54 .
[Satoh 2022] Satoh, K.; Kawakami, T.; Isobe, N.; Pasquier, L.; Tomita, H.; Zinn, M.; Matsumoto, K. Versatile aliphatic polyester biosynthesis system for producing random and block copolymers composed of 2-, 3-, 4-, 5-, and 6-hydroxyalkanoates using the sequence-regulating polyhydroxyalkanoate synthase PhaCAR (2022), Microb. Cell Fact., 21, 84.